MNXR192972: acetyl-CoA C-acyltransferase

Reaction: acetyl-CoA + glycolyl-CoA = 4-hydroxy-3-oxobutanoyl-CoA + CoA
Mass and charge balanced.
Compounds:
- acetyl-CoA (MNXM1104266; chebi:57288), C23H34N7O17P3S, charge -4, SMILES CC(=O)SCCNC(=O)CCNC(=O)[C@H](O)C(C)(C)COP(=O)([O-])OP(=O)([O-])OC[C@H]1O[C@@H](N2C=NC3=C2N=CN=C3N)[C@H](O)[C@@H]1OP(=O)([O-])[O-]
- glycolyl-CoA (MNXM1132260; metacycM:CPD-22847), C23H34N7O18P3S, charge -4, SMILES CC(C)(COP(=O)([O-])OP(=O)([O-])OC[C@H]1O[C@@H](N2C=NC3=C2N=CN=C3N)[C@H](O)[C@@H]1OP(=O)([O-])[O-])[C@@H](O)C(=O)NCCC(=O)NCCSC(=O)CO
- 4-hydroxy-3-oxobutanoyl-CoA (MNXM1132262; metacycM:CPD-22850), C25H36N7O19P3S, charge -4, SMILES CC(C)(COP(=O)([O-])OP(=O)([O-])OC[C@H]1O[C@@H](N2C=NC3=C2N=CN=C3N)[C@H](O)[C@@H]1OP(=O)([O-])[O-])[C@@H](O)C(=O)NCCC(=O)NCCSC(=O)CC(=O)CO
- CoA (MNXM727276; chebi:57287), C21H32N7O16P3S, charge -4, SMILES CC(C)(COP(=O)([O-])OP(=O)([O-])OC[C@H]1O[C@@H](N2C=NC3=C2N=CN=C3N)[C@H](O)[C@@H]1OP(=O)([O-])[O-])[C@@H](O)C(=O)NCCC(=O)NCCS
EC numbers: 2.3.1.16 (acetyl-CoA C-acyltransferase)

The same reaction in each source database:
- MetaCyc RXN-21225: glycolyl-CoA + acetyl-CoA <= 4-hydroxy-3-oxobutanoyl-CoA + coenzyme A
